Pathway figure: T cell function by protein S-acylation
Paper: Regulation of T cell function by protein S-acylation. Savannah J. West, et al. Front Physiol. 2022;13:1040968. PMC9709458, F1
Automatic matches of the figure's words to Homo sapiens gene names (unchecked): FAS, CD4, CSK, FYN, LAT, GRB2, PLCG1, APC, STIM1

Caption: S-acylation in the proximal TCR signaling pathway. An antigen peptide, bound to an MHC of an antigen presenting cell (APC), engages and stimulates the TCR while its co-receptor (CD4/CD8) binds to the MHC, resulting in the activation of several signaling cascades, subsequently leading to T cell activation. Upon TCR stimulation, PAG/Cbp is de-phosphorylated, and disassociates from Csk, allowing for the recruitment of Lck to the TCR. Lck is then activated, and phosphorylates the ITAMs of the TCR-associated CD3 and ζ-chains. These phosphorylated ITAMs then act as a docking site for ZAP-70, which is then phosphorylated by Lck. ZAP-70 then phosphorylates and activates the scaffolding protein LAT, which is a docking site for several proteins, including SLP-76, PLC-γ1, and GRB2. These are then able to be phosphorylated and activated, many by ZAP-70. The activation of PLC-γ1 leads to the formation of IP3 and DAG from PIP2. IP3 then binds to the IP3R on the ER membrane, leading to the depletion of the ER Ca2+ stores. This activates STIM1, which then binds to Orai1 at ER-PM junctions, forming an activated CRAC channel, and allowing for Ca2+entry into the cell (shown as red dots). This then leads to the activation of the NFAT pathway. DAG activates both the NFκB pathway and the Ras pathway. These pathways result in the activation of transcription factors, ultimately leading to gene expression and T cell activation. Proteins in red are reported to be S-acylated. APC- antigen presenting cell; TCR- T cell receptor; MHC- major histocompatibility complex; ITAMs-immunoreceptor tyrosine-based activation motifs. Created with BioRender.com.
